Model depicting how p53 and p53/47 control p21CDKN1A and MDM2 expression differentially during DNA damage and ER stress context
p53-mediated control of gene expression via mRNA translation during Endoplasmic Reticulum stress. Ignacio López, et al. Cell Cycle. 2015;14(21):3373-3378. PMC4825612, F2

Model depicting how p53 and p53/47 control p21CDKN1A and MDM2 expression differentially during DNA damage and ER stress context. In the DNA damage pathway, p53 full length (p53FL) acts at the transcription level to induce both p21CDKN1A and mdm2 mRNAs. The induction of p21CDKN1A leads to G1 cell cycle arrest. During DNA damage, MDM2 acts as a positive regulator of p53 activity. The suppression of p21CDKN1A and MDM2 during the UPR is attributed to the induction of p53/47, which prevents p53FL-mediated induction of p21CDKN1A and mdm2 mRNA levels. This allows p53 isomer-dependent suppression of p21CDKN1A and mdm2 mRNA translation to become dominant and results in lower p21CDKN1A and MDM2 protein levels. Suppression of p21CDKN1A levels is required to arrest in G2 during the UPR but the physiological role of MDM2 suppression remains to be elucidated.
